A mathematical model

Component A
  values: A = 0 mol, RXN10 = 50 first order rate
  d(A)/dtime = 1 / 1 * ((-1) * RXN1 + (-1) * RXN2 + (-1) * RXN5 + (-1) * RXN11 + RXN6 + RXN10 + RXN12)
Component C
  values: C = 0 mol
  d(C)/dtime = 1 / 1 * ((-1) * RXN3 + RXN1)
Component DA
  values: DA = 1 mol
  d(DA)/dtime = 1 / 1 * ((-1) * RXN5 + (-1) * RXN7 + RXN6 + RXN7)
Component DAp
  values: DAp = 0 mol
  d(DAp)/dtime = 1 / 1 * ((-1) * RXN6 + (-1) * RXN8 + RXN5 + RXN8)
Component DR
  values: DR = 1 mol
  d(DR)/dtime = 1 / 1 * ((-1) * RXN11 + (-1) * RXN13 + RXN12 + RXN13)
Component DRP
  d(DRP)/dtime = 1 / 1 * ((-1) * RXN12 + (-1) * RXN14 + RXN11 + RXN14)
Component MA
  values: MA = 0 mol, RXN7 = 50 first order rate, RXN8 = 500 first order rate, RXN9 = 10 first order rate
  d(MA)/dtime = 1 / 1 * ((-1) * RXN9 + (-1) * RXN10 + RXN7 + RXN8 + RXN10)
Component MR
  values: MR = 0 mol, RXN13 = 0.01 first order rate, RXN14 = 50 first order rate, RXN15 = 0.5 first order rate
  d(MR)/dtime = 1 / 1 * ((-1) * RXN15 + (-1) * RXN16 + RXN13 + RXN14 + RXN16)
Component R
  values: R = 0 mol, RXN4 = 0.2 first order rate, RXN16 = 5 first order rate
  d(R)/dtime = 1 / 1 * ((-1) * RXN1 + (-1) * RXN4 + RXN3 + RXN16)
Component RXN1
  values: Gamma_1 = 2 second order rate
  RXN1 = A * R * Gamma_1
Component RXN2
  values: Delta_1 = 1 first order rate
  RXN2 = A * Delta_1
Component RXN3
  values: Delta_2 = 1 first order rate
  RXN3 = C * Delta_2
Component RXN4
  values: Delta_3 = 0.2 first order rate
  RXN4 = R * Delta_3
Component RXN5
  values: Gamma_2 = 1 second order rate
  RXN5 = A * DA * Gamma_2
Component RXN6
  values: Thetha_1 = 50 first order rate
  RXN6 = DAp * Thetha_1
Component RXN7
  values: Alpha_1 = 50 first order rate
  RXN7 = DA * Alpha_1
Component RXN8
  values: Alpha_2 = 500 first order rate
  RXN8 = DAp * Alpha_2
Component RXN9
  values: Delta_4 = 10 first order rate
  RXN9 = MA * Delta_4
Component RXN10
  values: BetaA_1 = 50 first order rate
  RXN10 = MA * BetaA_1
Component RXN11
  values: Gamma_3 = 1 second order rate
  RXN11 = A * DR * Gamma_3
Component RXN12
  values: Theta_2 = 100 first order rate
  RXN12 = DRP * Theta_2
Component RXN13
  values: Alpha_3 = 0.01 first order rate
  RXN13 = DR * Alpha_3
Component RXN14
  values: Alpha_4 = 50 first order rate
  RXN14 = DRP * Alpha_4
Component RXN15
  values: Delta_5 = 0.5 first order rate
  RXN15 = MR * Delta_5
Component RXN16
  values: BetaR_1 = 5 first order rate
  RXN16 = MR * BetaR_1

This is Modelling a Genetic Oscillator (CellML model).

Publication: PMID 11972055

This model has been curated and is known to run in PCEnv and reproduce the results published in the paper on which it is based.
In order to adapt to the the environment's daily cycles of light and dark many organisms, from cyanobacteria to mammals have evolved circadian rhythms. These biological clocks have a period of about 24 hours and they regulate physiological and behavioural processes to best suit different times of the day. Recent studies have shown that these clocks in different species share similar underlying molecular mechanisms, suggesting that they could be evolutionarily ancient and conserved (homologous). The main common feature is the presence of gene transcription regulation networks which give rise to the gene expression oscillations. A positive element activates genes coupled to a circadian clock, simultaneously promoting the expression of a negative element, which in turn represses the positive element (negative feedback inhibition). When the negative element is degraded the cycle completes itself and the positive element is re-expressed.
An essential feature of circadian clocks is to maintain a constant period in spite of fluctuations in the internal and external environments. Such robustness ensures that the clock runs accurately and that clock-dependent genes are expressed at the appropriate time of the day. Potential disturbances include: fluctuations in temperature which may affect the rate of biochemical reactions; internal noise caused by the stochastic nature of biochemical reactions; and low numbers of molecules may generate random fluctuations that can destabilise the oscillatory network. Yet circadian clocks maintain a fairly constant period.
fluctuations in temperature which may affect the rate of biochemical reactions;
internal noise caused by the stochastic nature of biochemical reactions; and
low numbers of molecules may generate random fluctuations that can destabilise the oscillatory network.
In order to better understand the potential molecular mechanisms underlying circadian clocks, Vilar et al. developed a mathematical model of a genetic oscillator (see the figure below). The model involves two genes, an activator A and a repressor R, which are transcribed into mRNA and then translated into protein. If the two proteins bind to each other, they form an inactivated complex, C. The activator A binds to the promoter regions of both the A and R genes, which has the effect of increasing their transcription rate. Thus A acts as the positive element in transcription while R acts as the negative element by sequestering the activator.
Model simulations suggest that the oscillations are driven by two components, a repressor protein and an activator-repressor complex. The clock doesn't rely on mRNA dynamics to oscillate which makes it especially resistant to environmental fluctuations. In fact, under certain conditions, this oscillator is not only resistant to, but also enhanced by the background biochemical noise.
The complete original paper reference is cited below:
Mechanisms of noise-resistance in genetic oscillators, Jose M. G. Vilar, Hao Yuan Kueh, Naama Barkai, and Stanislas Leibler, 2002, Proceedings of the National Academy of Sciences of the United States of America , 99, 5988-5992. (Full text (HTML) and PDF versions of the article are available on the Proceedings of the National Academy of Sciences of the United States of America website.) PubMed ID: 11972055